Regulator: PFDN5 (prefoldin subunit 5)
Species: Homo sapiens
Database: CollecTRI2
Regulator class: transcription cofactor
Content: signed links from curated resources and from text mining of abstracts (ExTRI2); counts in brackets are statements of an increase or a decrease

Repressed targets (1):
- MYC (MYC proto-oncogene, bHLH transcription factor): ExTRI2; PMID 38216914
